MNXR137226: 3-oxoacyl-[acyl-carrier-protein] reductase

Reaction: 3-hydroxydecanoyl-acp (MNXM10025) + NADP(+) (MNXM5) = 3-oxodecanoyl-acp (MNXM728595) + NADPH (MNXM738702)
Not balanced or not checked.
Compounds:
- 3-hydroxydecanoyl-acp (MNXM10025; seedM:cpd16855)
- NADP(+) (MNXM5; chebi:58349), C21H25N7O17P3, charge -3, SMILES NC(=O)C1=CC=C[N+]([C@@H]2O[C@H](COP(=O)([O-])OP(=O)([O-])OC[C@H]3O[C@@H](N4C=NC5=C4N=CN=C5N)[C@H](OP(=O)([O-])[O-])[C@@H]3O)[C@@H](O)[C@H]2O)=C1
- 3-oxodecanoyl-acp (MNXM728595; seedM:cpd11487)
- NADPH (MNXM738702; chebi:57783), C21H26N7O17P3, charge -4, SMILES NC(=O)C1=CN([C@@H]2O[C@H](COP(=O)([O-])OP(=O)([O-])OC[C@H]3O[C@@H](N4C=NC5=C4N=CN=C5N)[C@H](OP(=O)([O-])[O-])[C@@H]3O)[C@@H](O)[C@H]2O)C=CC1

The same reaction in each source database:
- ModelSEED rxn12941 (3-oxoacyl-[acyl-carrier-protein] reductase; FAS2_4_2): NADPH + H+ + 3-oxodecanoyl-acp = NADP + 3-hydroxydecanoyl-acp
- ModelSEED rxn39065 (Mitochondrial 3-oxoacyl-[acyl-carrier-protein] reductase; 3-oxoacyl-[acyl-carrier-protein] reductase; OAR1_4): NADPH + H+ + 3-oxodecanoyl-acp = NADP + 3-hydroxydecanoyl-acp
